Organism: Escherichia coli K-12 MG1655
Source: RegulonDB 14.5
Location: 2551277-2552138, reverse strand
Promoter sequences: the transcription start is the capital letter

Genes in order:
1. ypeA (b2434): putative acetyltransferase YpeA
2. yfeZ (b2433): putative inner membrane protein

Transcription units:
- ypeA, yfeZ. Weak evidence.

Operon: ypeA-yfeZ
